# fabI

Organism: Escherichia coli K-12 MG1655
Source: RegulonDB 14.5
Location: 1350251-1351039, reverse strand
Promoter sequences: the transcription start is the capital letter

Genes in order:
1. fabI (b1288): enoyl-[acyl-carrier-protein] reductase

Transcription units:
- fabI, from promoter fabIp1, start -79 from fabI, sequence gctccggtcggacctggcaactatagctactcacagccaggttgattataataaccgtttAtctgttcgtactgtttacta. Weak evidence.
- fabI, from promoter fabIp, start -82 from fabI, sequence cctgctccggtcggacctggcaactatagctactcacagccaggttgattataataaccgTttatctgttcgtactgttta; activated by FadR. Weak evidence.
